Glutathione biosynthesis in Pseudomonas aeruginosa (strain ATCC 15692 / DSM 22644 / CIP 104116 / JCM 14847 / LMG 12228 / 1C / PRS 101 / PAO1)

Class: Sulfur metabolism

Sub-pathway: glutathione from L-cysteine and L-glutamate
Step 1 of 2: Glutamate--cysteine ligase, gene gshA (PA5203), UniProt Q9HTY6, EC 6.3.2.2
  L-cysteine + L-glutamate + ATP = gamma-L-glutamyl-L-cysteine + ADP + phosphate + H(+) [RHEA:13285]
  Evidence for the pathway: by sequence model
Step 2 of 2: Glutathione synthetase, gene gshB (PA0407), UniProt Q9I697, EC 6.3.2.3
  gamma-L-glutamyl-L-cysteine + glycine + ATP = glutathione + ADP + phosphate + H(+) [RHEA:13557]
  Cofactors: Mg(2+), Mn(2+)
  Evidence for the pathway: by sequence model
